Pathway figure: Calcium channel inhibition-mediated axonal stabilization improves axonal regeneration after optic nerve crush
Paper: Calcium channel inhibition-mediated axonal stabilization improves axonal regeneration after optic nerve crush. Vinicius T. Ribas, et al. Neural Regen Res. 2016 Aug;11(8):1245-1246. PMC5020821, F1

Caption: Scheme of the proposed cellular and molecular effects of calcium channel inhibition on RGC cell body and axons after optic nerve crush (ONC).(A) In untreated animals, ONC lesion leads to a rapid influx of calcium through different calcium channels, which induces axonal degeneration and retinal ganglion cells (RGC) death. These effects were accompanied by an increase in the activity of calpain and the JNK/c-Jun signaling pathway that most likely contribute to axonal degeneration and cell death. (B) Application of calcium channel inhibitors (amlodipine, NBQX and amiloride) decreased axonal degeneration, increased RGC survival and improved axonal regeneration. Mechanistically, calcium channel inhibition decreased the activities of calpain, JNK/c-Jun signaling pathway and increased the activity of Akt, which suggest that these mechanisms could be involved in the effects of calcium channel inhibitors.
